Coenzyme A biosynthesis in Endomicrobium trichonymphae

Class: Cofactor biosynthesis

Sub-pathway: CoA from (R)-pantothenate
Step 1 of 5: Type III pantothenate kinase, gene coaX (TGRD_290), UniProt B1GZU1, EC 2.7.1.33
  (R)-pantothenate + ATP = (R)-4'-phosphopantothenate + ADP + H(+) [RHEA:16373]
  Cofactors: NH4(+), K(+)
  Location: Cytoplasm
  Function: Catalyzes the phosphorylation of pantothenate (Pan), the first step in CoA biosynthesis.
  Evidence for the pathway: by sequence model
